Reaction: a reduced two electron carrier (MNXM36) + hydroxylamine (MNXM730229) = NH4(+) (MNXM729302) + Acceptor (MNXM8975) + H2O (WATER)
Not balanced or not checked.
Compounds:
- a reduced two electron carrier (MNXM36; metacycM:Donor-H2), H4*, charge 0, SMILES [H][*]([H])([H])[H]
- hydroxylamine (MNXM730229; chebi:15429), H3NO, charge 0, SMILES [H]ON([H])[H]
- NH4(+) (MNXM729302; chebi:28938), H4N, charge 1, SMILES [H][N+]([H])([H])[H]
- Acceptor (MNXM8975; keggC:C00028)
- H2O (WATER; mnx:WATER), H2O, charge 0, SMILES [H]O[H]

The same reaction in each source database:
- MetaCyc: ammonium + H2O + an oxidized electron carrier <= H+ + a reduced two electron carrier + hydroxylamine
- ModelSEED: H2O + NH3 + Acceptor = Hydroxylamine + Donor-H2
- ModelSEED: H2O + NH4+ + Acceptor = H+ + Hydroxylamine + Donor-H2

Names: hydroxylamine reductase; HYDROXYLAMINE-REDUCTASE-RXN.c; ammonia:(acceptor) oxidoreductase; ammonia:acceptor oxidoreductase; hydroxylamine (acceptor) reductase
EC numbers: 1.7.99.1 (hydroxylamine reductase)
Source identifiers: MetaCyc HYDROXYLAMINE-REDUCTASE-RXN, ModelSEED rxn19915, ModelSEED rxn44553
MetaNetX MNXR115971
